Pathway figure: Prostaglandin synthesis pathway
Paper: Role of cyclooxygenase isoforms in prostacyclin biosynthesis and murine prehepatic portal hypertension. N. J. Skill, et al. Am J Physiol Gastrointest Liver Physiol. 2008 Nov;295(5):G953-G964. PMC2584826, F1
Possible Homo sapiens genes, matched automatically to the figure's text: COX7B, COX5A, COX4I1, COX15, COX17, COX4I2, COX8C, COX6B1, COX11, COX5B, COX7A1, COX10, COX6A2, COX7A2, COX7B2, COX6A1, COX8A, HPGDS, COX6B2

Caption: Prostaglandin synthesis pathway. A: cyclooxygenase is a heme-containing glycoprotein and is a key enzyme in prostanoid biosynthesis by catalyzing the conversion of arachidonic acid to PGH2. Subsequently, PGH2 is converted to active prostanoids via secondary prostanoid synthases. Prostacyclin has a half-life of ∼1 h before inactivation via a nonenzymatic hydration to form 6-keto-PGF1α. B: 6-keto-PGF1α is further metabolized in urine to form the 2,3-dinor derivative 2,3-dinor-6-keto-PGF1α.
